Oxidized Forms of Ergothioneine Are Substrates for Mammalian Thioredoxin Reductase
Oxidized Forms of Ergothioneine Are Substrates for Mammalian Thioredoxin Reductase. Kaelyn A. Jenny, et al. Antioxidants (Basel). 2022 Feb;11(2):185. PMC8868364, F9

Pathway for the formation of ESSE from 5-oxo-EGT and ESH. The m/z values for each species are provided. This figure was adapted from the GSH/EGT cycle proposed by Gründemann and coworkers []. Note that R = −CH2CH(COO−)N+(CH3)3.

Text mining of the figure suggests these Mus musculus genes: hs, rs, H20, oh
